A compound

Properties
- Formula: C7H6O3
- Exact mass: 138.0317
- Mol weight: 138.12

Reactions
- Homogentisate + Oxygen + NADPH <=> this compound + CO2 + NADP+ + H+ + H2O (R02518, EC 4.1.1.-)
- Homogentisate + Oxygen <=> this compound + CO2 + H2O (R02520, EC 1.13.12.-)
- this compound + NAD+ + H2O <=> 2,5-Dihydroxybenzoate + NADH + H+ (R02655, EC 1.2.1.29)
- 2,5-Dihydroxybenzoate + Hydrogen peroxide <=> this compound + Oxygen + H2O (R02657, EC 1.2.3.1)

Pathways
- Tyrosine metabolism (map00350)
- Metabolic pathways (map01100)
- Microbial metabolism in diverse environments (map01120)

The compound described above: Gentisate aldehyde
KEGG compound C05585
Also called: 2,5-Dihydroxybenzaldehyde

Cross-references
- PubChem: 7911
- ChEBI: 28508
- NIKKAJI: J7.451I
